Pathway: CMP-3-deoxy-D-manno-octulosonate biosynthesis
Organism: Neisseria gonorrhoeae (strain NCCP11945)

Class: Nucleotide-sugar biosynthesis

Sub-pathway: CMP-3-deoxy-D-manno-octulosonate from 3-deoxy-D-manno-octulosonate and CTP
Step 1 of 1: 3-deoxy-manno-octulosonate cytidylyltransferase, gene kdsB (NGK_0379), UniProt B4RJR9, EC 2.7.7.38
  3-deoxy-alpha-D-manno-oct-2-ulosonate + CTP = CMP-3-deoxy-beta-D-manno-octulosonate + diphosphate [RHEA:23448]
  Location: Cytoplasm
  Function: Activates KDO (a required 8-carbon sugar) for incorporation into bacterial lipopolysaccharide in Gram-negative bacteria.
  Evidence for the pathway: by sequence model
